Reaction: 3 NADH (MNXM10) + 3 H(+) (MNXM1) + 2-amino-4,6-dinitrotoluene (MNXM3456) = 2,6-diamino-4-nitrotoluene (MNXM6684) + 3 NAD(+) (MNXM8) + 2 H2O (WATER)
Mass and charge balanced.

The same reaction in each source database:
- KEGG: 2-Amino-4,6-dinitrotoluene + 3 NADH + 3 H+ <=> 2,6-Diamino-4-nitrotoluene + 3 NAD+ + 2 H2O
- ModelSEED: 3 NADH + 3 H+ + 2-Amino-4,6-dinitrotoluene = 2 H2O + 3 NAD + 2,6-Diamino-4-nitrotoluene

Names: R08044
EC numbers: 1.7.1.-
Source identifiers: KEGG R08044, ModelSEED rxn07834
MetaNetX MNXR111625
